Pathway figure: Autophagy pathways in normal and burned tissues
Paper: Bioactive Glasses: Advancing Skin Tissue Repair through Multifunctional Mechanisms and Innovations. Zhiyang Ren, et al. Biomater Res. 2025 Jan 22;29(NA). PMC11751205, F5
Automatic matches of the figure's words to Homo sapiens gene names (unchecked): MFN1, USP30, TOMM20, PINK1, BNIP3

Caption: Overview of autophagy pathways in normal and burned tissues. (A) Mitochondrial autophagy is a significant mechanism by which cells regulate mitochondrial quality, including selective removal of damaged mitochondria through autophagy. The PTEN-induced kinase (PINK1)–Parkin pathway is the most extensively studied pathway for mitophagy. (B) Burns can not only trigger Parkin-dependent autophagy but also induce Parkin-independent autophagy. Activated Parkin interacts with Pink1 to initiate mitophagy. Moreover, Parkin-independent mitophagy can be induced by HIF-1α and BNIP3. Adapted from [165]
